# pbn1

Organism: Schizosaccharomyces pombe
Source: Gene Ontology annotations (PomBase)

Targets (1):
- gpi14 (SPBC13E7.05), pig-M family mannosyltransferase: target of enzyme regulator activity, orthology, during or as part of GPI anchor biosynthetic process

Regulator gene: SPCC1919.02, GPI synthesis protein pig-X
